5-aminolevulinate synthase, nonspecific, mitochondrial (gene ALAS1, UniProt P13196, HMDBP00022, locus 3p21.1); also called 5-aminolevulinic acid synthase 1, ALAS-H, Delta-ALA synthase 1, Delta-aminolevulinate synthase 1

Organism: Homo sapiens
EC: 2.3.1.37
Location: Mitochondrion matrix
General function: Involved in 5-aminolevulinate synthase activity
Domains: Aminotran_1_2 (PF00155), Preseq_ALAS (PF09029)

Reactions
reaction R00830 (experimental data)

Associated metabolites
Glycine (PMID 17469798, 17578005); 5-Aminolevulinic acid; L-2-Amino-3-oxobutanoic acid; Heme; Pyridoxal 5'-phosphate; Formyl-CoA; Succinyl-CoA; Acetyl-CoA; Coenzyme A; Carbon dioxide

Pathways
3-Phosphoglycerate dehydrogenase deficiency (SMP00721); Acute Intermittent Porphyria (SMP00344); Congenital Erythropoietic Porphyria (CEP) or Gunther Disease (SMP00345); Dihydropyrimidine Dehydrogenase Deficiency (DHPD) (SMP00179); Dimethylglycine Dehydrogenase Deficiency (SMP00484); Dimethylglycine Dehydrogenase Deficiency (SMP00242); Glycine, serine and threonine metabolism (map00260); Glycine, serine and threonine metabolism (map00260); Hereditary Coproporphyria (HCP) (SMP00342); Hyperglycinemia, non-ketotic (SMP00485); Non Ketotic Hyperglycinemia (SMP00223); Porphyria Variegata (PV) (SMP00346); Porphyrin and chlorophyll metabolism (map00860); Porphyrin Metabolism (SMP00024); protoporphyrin-IX biosynthesis; Sarcosinemia (SMP00244)

Gene Ontology
Biological process: cellular lipid metabolic process; heme biosynthetic process; protoporphyrinogen IX biosynthetic process; small molecule metabolic process
Cellular component: mitochondrial matrix; nucleus
Component: cell part; intracellular part; cytoplasmic part; mitochondrial part; mitochondrial matrix
Function: catalytic activity; transferase activity; transferase activity, transferring acyl groups; transferase activity, transferring acyl groups other than amino-acyl groups; acyltransferase activity; transferase activity, transferring nitrogenous groups; cofactor binding; pyridoxal phosphate binding; n-acyltransferase activity; n-succinyltransferase activity; 5-aminolevulinate synthase activity; binding
Molecular function: 5-aminolevulinate synthase activity; pyridoxal phosphate binding
Process: biosynthetic process; cellular biosynthetic process; heterocycle biosynthetic process; tetrapyrrole biosynthetic process; porphyrin metabolic process; tetrapyrrole metabolic process; nitrogen compound metabolic process; metabolic process

References
PMID 15489334, PMID 2263504, PMID 3671094